SynGO synapse annotation of Slc6a2
Organism: Mus musculus
Type: Gene Ontology causal activity model
Rationale: The noradrenaline/norepinephrine transporter (NET) mediates noradrenaline uptake. NET-KO mice exhibit reduced binding of radiolabelled desipramine (a noradrenaline re-uptake inhibitor that binds NET) to brain membranes (Fig. 1d). Further, the authors state in the text that synaptosomes from cerebral cortex and cerebellum of NET-KO mice show no radiolabelled noradrenaline uptake, which could be inhibited by noradrenaline re-uptake inhibitors (data not shown). Cyclic voltammetry from tissue slices revealed that noradrenaline clearance after electrical stimulation is affected in NET-KO mice (Fig. 2c) and quantitative in vivo microdialysis showed that KO animals exhibit higher levels of extracellular noradrenaline levels (Fig. 2d). 25/01/2018 Pim - Because the paper shows uptake after stimulation (=release) the term 'neurotransmitter reuptake (GO:0098810)' rather than uptake could be selected.. Experimental description: Characterization of NET-/- mice

Annotated activities:
1. activity of Slc6a2 [PMID 10769386]
   part of: neurotransmitter reuptake [PMID 10769386]

Gene products: Slc6a2